MT1L
Organism: Homo sapiens
Identifier: Q93083
Protein name: Metallothionein-1L

Regulation collected from pathway and interaction resources:
1. CTNNB1 (Catenin beta-1) induces transcription of MT1L [TFactS; PMID 12782598]

Intercellular roles and location: intracellular